Schematic and simplified representation of the several components of the IGF-1/PI3K/AKT/mTOR pathway discussed in this review
ROLE of IGF-1 System in the Modulation of Longevity: Controversies and New Insights From a Centenarians' Perspective. Giovanni Vitale, et al. Front Endocrinol (Lausanne). 2019;10:27. PMC6367275, F2

Schematic and simplified representation of the several components of the IGF-1/PI3K/AKT/mTOR pathway discussed in this review. IGF-1 increases the activity of AKT protein with relevant effects on cell survival and proliferation, glucose metabolism and protein synthesis.

Text mining of the figure suggests these Homo sapiens genes: IGFBP3, IGF1, IGF1R, GRB2, BAD, DEPTOR
